Heme O biosynthesis in Oleidesulfovibrio alaskensis (strain ATCC BAA-1058 / DSM 17464 / G20) (Desulfovibrio alaskensis)

Class: Porphyrin-containing compound metabolism

Sub-pathway: heme O from protoheme
Step 1 of 1: Protoheme IX farnesyltransferase, gene ctaB (Dde_1827), UniProt Q310M2, EC 2.5.1.141
  heme b + (2E,6E)-farnesyl diphosphate + H2O = Fe(II)-heme o + diphosphate [RHEA:28070]
  Location: Cell inner membrane; Multi-pass membrane protein
  Function: Converts heme B (protoheme IX) to heme O by substitution of the vinyl group on carbon 2 of heme B porphyrin ring with a hydroxyethyl farnesyl side group.
  Evidence for the pathway: by sequence model
